MNXR146491: Succinate dehydrogenase ubiquinone 6 mitochondrial

Reaction: FADH2 (MNXM1105762) + ubiquinone-6 (MNXM1371361) + 2 H(+) (MNXM1) = FAD (MNXM1364149) + ubiquinol-6 (MNXM5319)
Mass and charge balanced.
Compounds:
- FADH2 (MNXM1105762; chebi:58307), C27H33N9O15P2, charge -2, SMILES CC1=CC2=C(C=C1C)N(C[C@H](O)[C@H](O)[C@H](O)COP(=O)([O-])OP(=O)([O-])OC[C@H]1O[C@@H](N3C=NC4=C3N=CN=C4N)[C@H](O)[C@@H]1O)C1=C(N2)C(=O)NC(=O)N1
- ubiquinone-6 (MNXM1371361; chebi:52971), C39H58O4, charge 0, SMILES COC1=C(OC)C(=O)C(C/C=C(\C)CC/C=C(\C)CC/C=C(\C)CC/C=C(\C)CC/C=C(\C)CCC=C(C)C)=C(C)C1=O
- H(+) (MNXM1; mnx:PROTON), H, charge 1, SMILES [H+]
- FAD (MNXM1364149; chebi:57692), C27H33N9O15P2, charge 0, SMILES CC1=CC2=C(C=C1C)N(C[C@H](O)[C@H](O)[C@H](O)COP(=O)(O)OP(=O)(O)OC[C@H]1O[C@@H](N3C=NC4=C3N=CN=C4N)[C@H](O)[C@@H]1O)C1=NC(=O)NC(=O)C1=N2
- ubiquinol-6 (MNXM5319; chebi:52970), C39H60O4, charge 0, SMILES COC1=C(O)C(C)=C(C/C=C(\C)CC/C=C(\C)CC/C=C(\C)CC/C=C(\C)CC/C=C(\C)CCC=C(C)C)C(O)=C1OC
EC numbers: 1.3.5.1 (succinate dehydrogenase)

The same reaction in each source database:
- BiGG SUCD3_u6m (Succinate dehydrogenase ubiquinone 6 mitochondrial): Flavin adenine dinucleotide oxidized + Ubiquinol 6 C39H60O4 = Flavin adenine dinucleotide reduced + Ubiquinone 6 C39H58O4
- ModelSEED rxn09522 (succinate dehydrogenase (ubiquinone-6), mitochondrial; SUCD3-u6m; succinate dehydrogenase (ubiquinone-6)): FADH2 + Ubiquinone-6 = FAD + Ubiquinol-6
